Pathway figure: Metabolic contribution of PRPP to the purine biosynthesis and other anabolic pathways
Paper: Phosphoribosyl pyrophosphate synthetase activity affects growth and riboflavin production in Ashbya gossypii. Alberto Jiménez, et al. BMC Biotechnol. 2008;8:67-67. PMC2551608, F1

Caption: Metabolic contribution of PRPP to the purine biosynthesis and other anabolic pathways. The purine pathway is shaded; the de novo purine pathway starts with PRPP biosynthesis, while salvage pathways use PRPP to transform purine bases to monophosphate nucleotides. Dashed arrows indicate a multi-step pathway; sAMP, adenylosuccinate.
